MNXR147519: phosphatidylcholine--sterol O-acyltransferase

Reaction: a 2-lysophosphatidylcholine + a sterol ester = a phosphatidylcholine + a sterol
Not balanced or not checked.
Compounds:
- a 2-lysophosphatidylcholine (MNXM1108004; metacycM:2-Lysophosphatidylcholines), C9H19NO7P*, charge 0, SMILES [*]C(=O)OC[C@@H](O)COP(=O)([O-])OCC[N+](C)(C)C
- a sterol ester (MNXM738601; chebi:35915), C20H30O2*2, charge 0, SMILES [*]C(=O)OC1CCC2(C)C(CCC3C4CCC([*])C4(C)CCC32)C1
- a phosphatidylcholine (MNXM726688; metacycM:PHOSPHATIDYLCHOLINE), C10H19NO8P*2, charge 1, SMILES [*]C(=O)OC[C@H](COP(=O)(O)OCC[N+](C)(C)C)OC([*])=O
- a sterol (MNXM740643; chebi:15889), C19H31O*, charge 0, SMILES [*]C1CCC2C3CCC4CC(O)CCC4(C)C3CCC12C
EC numbers: 2.3.1.43 (phosphatidylcholine--sterol O-acyltransferase)

The same reaction in each source database:
- MetaCyc 2.3.1.43-RXN: a sterol + a phosphatidylcholine = a 2-lysophosphatidylcholine + a steryl-ester
